Organism: Mus musculus

Receptors in cell-cell communication lists:
Ngfr (Tumor necrosis factor receptor superfamily member 16): listed by Baccin 2020, Cain 2020, CellChatDB v2, CellTalkDB, ConnectomeDB2025, Ding 2016, LIANA mouse consensus, NicheNet v1, OmniPath ligrecextra, Skelly 2018; NT signalling; secreted signaling; stimulation; GrowthFactor; secreted ligand; curators' verdict: not expressed; PMID 27223597, 15930396, 2157470, 25354496, 19908279, 9775403
Ntrk2 ([this ligand]/NT-3 growth factors receptor): listed by Baccin 2020, Cain 2020, CellChatDB v2, CellTalkDB, ConnectomeDB2025, LIANA mouse consensus, NicheNet v1, OmniPath ligrecextra, Skelly 2018; NT signalling; secreted signaling; inferred from the human pair; stimulation; GrowthFactor; secreted ligand; curators' verdict: not expressed; PMID 27908981, 24714156, 7644540, 7679912, 9312147, 1645620, 21651720, 26899129, 28679669, 11855816, 9648856, 33606976, 21849472, 26740873, 23331499, 9775403
Sort1 (Sortilin): listed by Baccin 2020, Cain 2020, CellChatDB v2, CellTalkDB, LIANA mouse consensus, NicheNet v1, OmniPath ligrecextra, Skelly 2018, Yuzwa 2016; NT signalling; secreted signaling; predicted; GrowthFactor; secreted ligand; curators' verdict: not expressed; PMID 22465479, 15987945, 19122660, 20159974
Drd4 (Dopamine receptor D4): listed by Cain 2020, LIANA mouse consensus, OmniPath ligrecextra, Skelly 2018; PMID 32196115
Ddr1 (Epithelial discoidin domain-containing receptor 1): listed by Cain 2020, OmniPath ligrecextra, Skelly 2018
Bex3 (Protein BEX3): listed by CellTalkDB, OmniPath ligrecextra; stimulation; PMID 10764727, 7644540
Sorcs2 (VPS10 domain-containing receptor SorCS2): listed by CellTalkDB, NicheNet v1; predicted; PMID 24908487
Erbb2 (Receptor tyrosine-protein kinase erbB-2): listed by LIANA mouse consensus
Esr1 (Estrogen receptor): listed by NicheNet v1; predicted
F11r (Junctional adhesion molecule A): listed by NicheNet v1; predicted
Gpr152 (Probable G protein-coupled receptor 152): listed by LIANA mouse consensus
Inpp5k (Inositol polyphosphate 5-phosphatase K): listed by NicheNet v1; predicted
Insrr (Insulin receptor-related protein): listed by CellTalkDB; PMID 10616905
Ncam1 (Neural cell adhesion molecule 1): listed by NicheNet v1; predicted
Ntrk1 (High affinity nerve growth factor receptor): listed by CellTalkDB; PMID 22465479, 1935713
Ntrk3 (NT-3 growth factor receptor): listed by CellTalkDB; PMID 22465479, 18003743
Rho (Rhodopsin): listed by NicheNet v1; predicted

Ligand: Bdnf
Protein name: Neurotrophic factor BDNF precursor form